Pathway figure: Synthetic Methods for the Preparation of Conformationally Restricted Analogues of Nicotine
Paper: Synthetic Methods for the Preparation of Conformationally Restricted Analogues of Nicotine. Biswajit Panda, et al. Molecules. 2021 Dec;26(24):7544. PMC8706964, S23
Text mining of the figure suggests these Homo sapiens genes: NPL, TIMP1, BOC, PTPN5, CAV1, PPP4C

Caption: Synthesis of conformationally restricted nicotine analogue 23 developed in 2000 by Rapoport and co-workers []. The catalytic species involved in the synthetic pathway are indicated in blue, while stoichiometric metal species used as additives are depicted in red.
